ic_1306: Murein Recycling
Organism: Escherichia coli CFT073
37 reactions and 28 genes.

1. Murein L,D-endopeptidase (murein3px3p) (periplasm) (MLDEP1pp)
   H2O + Two disacharide linked murein units, tripeptide crosslinked tripeptide (A2pm->A2pm) (middle of chain) => Two linked disacharide tripeptide murein units (uncrosslinked, middle of chain)  (periplasm)
   MetaNetX MNXR143242

2. Murein lytic transglycosylase (murein3p3p) (periplasm) (MLTGY3pp)
   Two linked disacharide tripeptide murein units (uncrosslinked, middle of chain) => 2 N-Acetyl-D-glucosamine(anhydrous)N-Acetylmuramyl-tripeptide  (periplasm)
   Genes: emtA or C_RS16860 or C_RS14615 or C_RS25890 or C_RS16045 or C_RS15485
   MetaNetX MNXR143247

3. N-Acetyl-D-glucosamine(anhydrous)N-Acetylmuramyl-tripeptide amidase (periplasm) (AGM3PApp)
   N-Acetyl-D-glucosamine(anhydrous)N-Acetylmuramyl-tripeptide + H2O => L-alanine-D-glutamate-meso-2,6-diaminoheptanedioate + N-Acetyl-D-glucosamine(anhydrous)N-Acetylmuramic acid  (periplasm)
   Genes: C_RS14100 or amiC or C_RS24825
   MetaNetX MNXR95543

4. Tripeptide (LalaDgluMdap) transport via ABC system (periplasm) (3PEPTabcpp)
   L-alanine-D-glutamate-meso-2,6-diaminoheptanedioate [periplasm] + ATP [cytosol] + H2O [cytosol] => L-alanine-D-glutamate-meso-2,6-diaminoheptanedioate [cytosol] + ADP [cytosol] + H+ [cytosol] + Phosphate [cytosol]
   Genes: C_RS08450 and oppB and C_RS07995 and C_RS08000 and C_RS08005
   MetaNetX MNXR94970

5. L-alanyl-gamma-D-glutamyl-meso-diaminopimelate hydrolase (LADGMDH)
   L-alanine-D-glutamate-meso-2,6-diaminoheptanedioate + H2O => Meso-2,6-Diaminoheptanedioate + L-alanine-D-glutamate  (cytosol)
   Genes: mpaA
   MetaNetX MNXR101002

6. L-alanyl-gamma-glutamate epimerase (ALAGLUE), EC 5.1.1.20
   L-alanine-D-glutamate <=> L-alanine-L-glutamate  (cytosol)
   Genes: C_RS08420
   Rhea 28394, 28395; KEGG R10938; MetaNetX MNXR95690

7. L-alanyl-gamma-L-glutamate peptidase (LALGP), EC 3.4.13.18
   L-alanine-L-glutamate + H2O => L-Alanine + L-Glutamate  (cytosol)
   Genes: C_RS01760
   Rhea 29336, 29337; MetaNetX MNXR101011

8. UDP-N-acetylmuramate:L-alanyl-gamma-D-glutamyl-meso-diaminopimelate ligase (UM3PL)
   L-alanine-D-glutamate-meso-2,6-diaminoheptanedioate + ATP + UDP-N-acetylmuramate => ADP + H+ + Phosphate + UDP-N-acetylmuramoyl-L-alanyl-D-gamma-glutamyl-meso-2,6-diaminopimelate  (cytosol)
   Genes: C_RS25170
   MetaNetX MNXR143440

9. GlcNAc-anhMurNAc transport in via proton symport (periplasm) (AGMt2pp)
   N-Acetyl-D-glucosamine(anhydrous)N-Acetylmuramic acid [periplasm] + H+ [periplasm] => N-Acetyl-D-glucosamine(anhydrous)N-Acetylmuramic acid [cytosol] + H+ [cytosol]
   Genes: C_RS02515
   MetaNetX MNXR95555

10. N-Acetyl-D-glucosamine(anhydrous)N-Acetylmuramyl beta -1,4-N-acetylglucosaminidase (AGMH)
   N-Acetyl-D-glucosamine(anhydrous)N-Acetylmuramic acid + H2O => N-Acetyl-D-glucosamine + 1,6-anhydrous-N-Acetylmuramate  (cytosol)
   Genes: C_RS06465
   MetaNetX MNXR95550

11. N-acetylglucosamine kinase (ACGAMK), EC 2.7.1.59
   N-Acetyl-D-glucosamine + ATP => N-Acetyl-D-glucosamine 6-phosphate + ADP + H+  (cytosol)
   Genes: C_RS06530
   Rhea 17420, 17418; KEGG R01201; MetaNetX MNXR95249

12. 1,6-anhydrous-N-Acetylmuramate kinase (ANHMK)
   1,6-anhydrous-N-Acetylmuramate + ATP + H2O => N-acetylmuramate 6-phosphate + ADP + H+  (cytosol)
   Genes: C_RS09600
   MetaNetX MNXR95840

13. GlcNAc-anhMurNAc tripeptide transport in via proton symport (periplasm) (AGM3Pt2pp)
   N-Acetyl-D-glucosamine(anhydrous)N-Acetylmuramyl-tripeptide [periplasm] + H+ [periplasm] => N-Acetyl-D-glucosamine(anhydrous)N-Acetylmuramyl-tripeptide [cytosol] + H+ [cytosol]
   Genes: C_RS02515
   MetaNetX MNXR95545

14. N-Acetyl-D-glucosamine(anhydrous)N-Acetylmuramyl-tripeptide amidase (AGM3PA)
   N-Acetyl-D-glucosamine(anhydrous)N-Acetylmuramyl-tripeptide + H2O => L-alanine-D-glutamate-meso-2,6-diaminoheptanedioate + N-Acetyl-D-glucosamine(anhydrous)N-Acetylmuramic acid  (cytosol)
   Genes: C_RS00610
   MetaNetX MNXR95543

15. N-Acetyl-D-glucosamine(anhydrous)N-Acetylmuramyl-tripeptide beta -1,4-N-acetylglucosaminidase (AGM3PH)
   N-Acetyl-D-glucosamine(anhydrous)N-Acetylmuramyl-tripeptide + H2O => N-Acetyl-D-glucosamine + 1,6-anhydrous-N-Acetylmuramyl-tripeptide  (cytosol)
   Genes: C_RS06465
   MetaNetX MNXR95544

16. Anhydrous-N-Acetylmuramyl-tripeptide amidase (AM3PA)
   1,6-anhydrous-N-Acetylmuramyl-tripeptide + H2O => L-alanine-D-glutamate-meso-2,6-diaminoheptanedioate + 1,6-anhydrous-N-Acetylmuramate  (cytosol)
   Genes: C_RS00610
   MetaNetX MNXR95792

17. Murein L,D-endopeptidase (murein5px3p) (periplasm) (MLDEP2pp)
   H2O + Two disacharide linked murein units, pentapeptide corsslinked tripeptide (A2pm->A2pm) (middle of chain) => Two linked disacharide pentapeptide and tripeptide murein units (uncrosslinked, middle of chain)  (periplasm)
   MetaNetX MNXR143243

18. Murein D,D-endopeptidase (murein3px4p) (periplasm) (MDDEP2pp)
   H2O + Two disacharide linked murein units, tripeptide crosslinked tetrapeptide (A2pm->D-ala) (middle of chain) => Two linked disacharide tetrapeptide and tripeptide murein units (uncrosslinked, middle of chain)  (periplasm)
   Genes: C_RS18685 or C_RS13625 or C_RS12640
   MetaNetX MNXR101435

19. Murein lytic transglycosylase (murein4p3p) (periplasm) (MLTGY2pp)
   Two linked disacharide tetrapeptide and tripeptide murein units (uncrosslinked, middle of chain) => N-Acetyl-D-glucosamine(anhydrous)N-Acetylmuramyl-tripeptide + N-Acetyl-D-glucosamine(anhydrous)N-Acetylmuramyl-tetrapeptide  (periplasm)
   Genes: emtA or C_RS14615 or C_RS16860 or C_RS25890 or C_RS16045 or C_RS15485
   MetaNetX MNXR143246

20. N-Acetyl-D-glucosamine(anhydrous)N-Acetylmuramyl-tetrapeptide L,D-carboxypeptidase (periplasmic) (AGM4PCPpp)
   N-Acetyl-D-glucosamine(anhydrous)N-Acetylmuramyl-tetrapeptide + H2O => D-Alanine + N-Acetyl-D-glucosamine(anhydrous)N-Acetylmuramyl-tripeptide  (periplasm)
   MetaNetX MNXR95547

21. N-Acetyl-D-glucosamine(anhydrous)N-Acetylmuramyl-tetrapeptide amidase (periplasm) (AGM4PApp)
   N-Acetyl-D-glucosamine(anhydrous)N-Acetylmuramyl-tetrapeptide + H2O => L-alanine-D-glutamate-meso-2,6-diaminoheptanedioate-D-alanine + N-Acetyl-D-glucosamine(anhydrous)N-Acetylmuramic acid  (periplasm)
   Genes: C_RS14100 or amiC or C_RS24825
   MetaNetX MNXR95546

22. Tetrapeptide L,D-carboxypeptidase (periplasm) (4PCPpp)
   L-alanine-D-glutamate-meso-2,6-diaminoheptanedioate-D-alanine + H2O => L-alanine-D-glutamate-meso-2,6-diaminoheptanedioate + D-Alanine  (periplasm)
   MetaNetX MNXR95049

23. Tetrapeptide (LalaDgluMdapDala) transport via ABC system (periplasm) (4PEPTabcpp)
   L-alanine-D-glutamate-meso-2,6-diaminoheptanedioate-D-alanine [periplasm] + ATP [cytosol] + H2O [cytosol] => L-alanine-D-glutamate-meso-2,6-diaminoheptanedioate-D-alanine [cytosol] + ADP [cytosol] + H+ [cytosol] + Phosphate [cytosol]
   Genes: C_RS07985 and oppB and C_RS07995 and C_RS08000 and C_RS08005
   MetaNetX MNXR95050

24. Tetrapeptide L,D-carboxypeptidase (4PCP)
   L-alanine-D-glutamate-meso-2,6-diaminoheptanedioate-D-alanine + H2O => L-alanine-D-glutamate-meso-2,6-diaminoheptanedioate + D-Alanine  (cytosol)
   Genes: C_RS07675
   MetaNetX MNXR95049

25. UDP-N-acetylmuramate:L-alanyl-gamma-D-glutamyl-meso-diaminopimelate-D-alanine ligase (UM4PL)
   L-alanine-D-glutamate-meso-2,6-diaminoheptanedioate-D-alanine + ATP + UDP-N-acetylmuramate => ADP + H+ + Phosphate + UDP-N-acetylmuramoyl-L-alanyl-D-gamma-glutamyl-meso-2,6-diaminopimelate-D-alanine  (cytosol)
   Genes: C_RS25170
   MetaNetX MNXR143441

26. UDP-N-acetylmuramoyl-L-alanyl-D-gamma-glutamyl-meso-2,6-diaminopimelate-D-alanine L,D-carboxypeptidase (UM4PCP)
   H2O + UDP-N-acetylmuramoyl-L-alanyl-D-gamma-glutamyl-meso-2,6-diaminopimelate-D-alanine => D-Alanine + UDP-N-acetylmuramoyl-L-alanyl-D-gamma-glutamyl-meso-2,6-diaminopimelate  (cytosol)
   Genes: C_RS07675
   MetaNetX MNXR105116

27. GlcNAc-anhMurNAc tetrapeptide transport in via proton symport (periplasm) (AGM4Pt2pp)
   N-Acetyl-D-glucosamine(anhydrous)N-Acetylmuramyl-tetrapeptide [periplasm] + H+ [periplasm] => N-Acetyl-D-glucosamine(anhydrous)N-Acetylmuramyl-tetrapeptide [cytosol] + H+ [cytosol]
   Genes: C_RS02515
   MetaNetX MNXR95549

28. N-Acetyl-D-glucosamine(anhydrous)N-Acetylmuramyl-tetrapeptide L,D-carboxypeptidase (AGM4PCP)
   N-Acetyl-D-glucosamine(anhydrous)N-Acetylmuramyl-tetrapeptide + H2O => D-Alanine + N-Acetyl-D-glucosamine(anhydrous)N-Acetylmuramyl-tripeptide  (cytosol)
   Genes: C_RS07675
   MetaNetX MNXR95547

29. N-Acetyl-D-glucosamine(anhydrous)N-Acetylmuramyl-tetrapeptide amidase (AGM4PA)
   N-Acetyl-D-glucosamine(anhydrous)N-Acetylmuramyl-tetrapeptide + H2O => L-alanine-D-glutamate-meso-2,6-diaminoheptanedioate-D-alanine + N-Acetyl-D-glucosamine(anhydrous)N-Acetylmuramic acid  (cytosol)
   Genes: C_RS00610
   MetaNetX MNXR95546

30. N-Acetyl-D-glucosamine(anhydrous)N-Acetylmuramyl-tetrapeptide beta -1,4-N-acetylglucosaminidase (AGM4PH)
   N-Acetyl-D-glucosamine(anhydrous)N-Acetylmuramyl-tetrapeptide + H2O => N-Acetyl-D-glucosamine + 1,6-anhydrous-N-Acetylmuramyl-tetrapeptide  (cytosol)
   Genes: C_RS06465
   MetaNetX MNXR95548

31. Anhydrous-N-Acetylmuramyl-tetrapeptide L,D-carboxypeptidase (AM4PCP)
   1,6-anhydrous-N-Acetylmuramyl-tetrapeptide + H2O => D-Alanine + 1,6-anhydrous-N-Acetylmuramyl-tripeptide  (cytosol)
   Genes: C_RS07675
   MetaNetX MNXR95794

32. Anhydrous-N-Acetylmuramyl-tetrapeptide amidase (AM4PA)
   1,6-anhydrous-N-Acetylmuramyl-tetrapeptide + H2O => L-alanine-D-glutamate-meso-2,6-diaminoheptanedioate-D-alanine + 1,6-anhydrous-N-Acetylmuramate  (cytosol)
   Genes: C_RS00610
   MetaNetX MNXR95793

33. Murein D,D-endopeptidase (murein5px4p) (periplasm) (MDDEP3pp)
   H2O + Two disacharide linked murein units, pentapeptide crosslinked tetrapeptide (A2pm->D-ala) (middle of chain) => Two linked disacharide pentapeptide and tetrapeptide murein units (uncrosslinked, middle of chain)  (periplasm)
   Genes: C_RS18685 or C_RS13625 or C_RS12640
   MetaNetX MNXR101436

34. Murein D,D-endopeptidase (murein4px4px4p) (periplasm) (MDDEP4pp)
   H2O + Three disacharide linked murein units (tetrapeptide crosslinked tetrapeptide (A2pm->D-ala) & tetrapeptide corsslinked tetrapeptide (A2pm->D-ala)) (middle of chain) => Three disacharide linked murein units (tetrapeptide crosslinked tetrapeptide (A2pm->D-ala), one uncrosslinked tetrapaptide) (middle of chain)  (periplasm)
   Genes: C_RS18685 or C_RS13625 or C_RS12640
   MetaNetX MNXR143211

35. Murein lytic transglycosylase (murein4px4p4p) (periplasm) (MLTGY4pp)
   Three disacharide linked murein units (tetrapeptide crosslinked tetrapeptide (A2pm->D-ala), one uncrosslinked tetrapaptide) (middle of chain) => N-Acetyl-D-glucosamine(anhydrous)N-Acetylmuramyl-tetrapeptide + Two disacharide linked murein units, tetrapeptide corsslinked tetrapeptide (A2pm->D-ala) (middle of chain)  (periplasm)
   Genes: C_RS15485 or emtA or C_RS16860 or C_RS14615 or C_RS25890 or C_RS16045
   MetaNetX MNXR143248

36. Murein D,D-endopeptidase (murein4px4p) (periplasm) (MDDEP1pp)
   H2O + Two disacharide linked murein units, tetrapeptide corsslinked tetrapeptide (A2pm->D-ala) (middle of chain) => Two linked disacharide tetrapeptide murein units (uncrosslinked, middle of chain)  (periplasm)
   Genes: C_RS18685 or C_RS13625 or C_RS12640
   MetaNetX MNXR143210

37. Murein lytic transglycosylase (murein4p4p) (periplasm) (MLTGY1pp)
   Two linked disacharide tetrapeptide murein units (uncrosslinked, middle of chain) => 2 N-Acetyl-D-glucosamine(anhydrous)N-Acetylmuramyl-tetrapeptide  (periplasm)
   Genes: C_RS14615 or C_RS16860 or C_RS25890 or C_RS16045 or C_RS15485 or emtA
   MetaNetX MNXR143245